Metagenome of Acropora palmata coral rubble: Potential metabolic pathways and diversity in the reef ecosystem
Metagenome of Acropora palmata coral rubble: Potential metabolic pathways and diversity in the reef ecosystem. Andrés Sánchez-Quinto, et al. PLoS One. 2019;14(8):e0220117. PMC6687439, Fig 5

Arrows (bold) represent direction of pathway, sequence abundance, and (dotted) missing pathways. Phylogenetic identity and metabolic pathway genes were obtained from the MG-RAST and Ghost-Koala annotations.
